Candidate Homo sapiens genes, from OCR of the figure and alias matching: CGAS, TBK1, IRF3
Candidate Mus musculus genes, from OCR of the figure and alias matching: Cgas, Tbk1, Irf3, Il1

Caption: Schematic illustration of the lock-equipped six-helix DNA bundle (L6HB) for targeted siSTING delivery and modulation of the cGAS-STING pathway in Alzheimer’s disease. L6HB nanostructure was engineered to encapsulate siSTING and remain structurally stable during circulation. Upon reaching Alzheimer’s disease (AD) lesions, the nanostructure responds to elevated CD64 expression by undergoing conformational unlocking, enabling controlled siSTING exposure. Through LRP-1-mediated ANG targeting, the nanocarrier effectively traverses the blood-brain barrier and delivers siSTING to microglia, thereby suppressing aberrant cGAS-STING signaling. This targeted silencing shifts microglial polarization from the proinflammatory M1 phenotype to the anti-inflammatory M2 phenotype, facilitating Aβ clearance, alleviating neuroinflammation, and promoting neuroprotection in AD model mice
Paper: Lock-equipped six-helix DNA bundle-mediated siSTING delivery ameliorates Alzheimer’s disease via cGAS-STING inhibition. Manqing Zhang, et al. J Nanobiotechnology. 2026;24(NA). PMC13041068, F1
Pathway figure: The lock-equipped six-helix DNA bundle (L6HB) for targeted siSTING delivery and modulation of the cGAS-STING pathway in Alzheimer’s disease
